Distribution- and Metabolism-Based Drug Discovery: A Potassium-Competitive Acid Blocker as a Proof of Concept
Distribution- and Metabolism-Based Drug Discovery: A Potassium-Competitive Acid Blocker as a Proof of Concept. Ming-Shu Wang, et al. Research (Wash D C). 2022;2022:9852518. PMC9343080, F5

Proposed SH-337 metabolic pathway in the hepatocytes or liver microsomes of rat and human. aPercentages of all SH-337 metabolites in rat and human microsomes after a 30 and 60 min incubation period. bPercentages of all SH-337 metabolites in rat and human hepatocytes after a 60 and 120 min incubation period.
